Pathway: trichothecene biosynthesis
Organism: Fusarium culmorum

Class: Sesquiterpene biosynthesis

Member: Trichodiene synthase, gene TRI5, UniProt Q8NIG9, EC 4.2.3.6
  (2E,6E)-farnesyl diphosphate = trichodiene + diphosphate [RHEA:12052]
